Reaction: a long-linear alpha-D-glucan (MNXM7496) + H2O (WATER) = a short glucan (MNXM9105)
Not balanced or not checked.
Compounds:
- a long-linear alpha-D-glucan (MNXM7496; metacycM:Long-linear-glucans)
- H2O (WATER; mnx:WATER), H2O, charge 0, SMILES [H]O[H]
- a short glucan (MNXM9105; metacycM:Short-glucans)

The same reaction in each source database:
- ModelSEED: H2O + Long-linear-glucans = Short-glucans

Names: Taka-amylase A; 1,4-alpha-D-glucan glucanohydrolase; 4-alpha-D-glucan glucanohydrolase; RXN-1825.c; alpha; alpha-amylase; amylase, alpha-amylase; endoamylase; glycogenase; RXN-1825.d
EC numbers: 3.2.1.1 (alpha-amylase)
Source identifiers: ModelSEED rxn23744, ModelSEED rxn28261
MetaNetX MNXR176732
